lipid IVA biosynthesis (H. pylori) (MetaCyc pathway; reactions matched in BKMS-react)

1. (3R)-3-hydroxyhexadecanoyl-[acp] + UDP-N-acetyl-alpha-D-glucosamine = UDP-3-O-[(3R)-3-hydroxyhexanoyl]-N-acetyl-alpha-D-glucosamine + soluble [acyl-carrier protein]
   enzyme: acyl-[acyl-carrier-protein]-UDP-N-acetylglucosamine O-acyltransferase (EC 2.3.1.129) [Escherichia coli K-12 lpxA; Arabidopsis thaliana LPXA]
   note: natural substrates, generic, protein
   ids: MetaCyc RXN-22246
2. (3R)-3-hydroxyoctadecanoyl-[acp] + UDP-3-O-[(3R)-3-hydroxy-hexadecanoyl]-alpha-D-glucosamine = UDP-2-N-[(3R)-3-hydroxyoctadecanoyl]-3-O-[(3R)-3-hydroxyhexadecanoyl]-alpha-D-glucosamine + soluble [acyl-carrier protein] + H+
   enzyme: UDP-3-O-(3-hydroxyacyl)glucosamine N-acyltransferase (EC 2.3.1.191) [Escherichia coli K-12 lpxD; Arabidopsis thaliana LPXD1]
   note: natural substrates, generic, protein
   ids: MetaCyc RXNI-27
3. UDP-3-O-[(3R)-3-hydroxyhexanoyl]-N-acetyl-alpha-D-glucosamine + H2O = UDP-3-O-[(3R)-3-hydroxy-hexadecanoyl]-alpha-D-glucosamine + acetate
   enzyme: UDP-3-O-acyl-N-acetylglucosamine deacetylase (EC 3.5.1.108) [Escherichia coli K-12 lpxC; Arabidopsis thaliana LPXC1, LPXC2, LPXC3, LPXC4, LPXC5]
   note: natural substrates
   ids: MetaCyc RXN-22247
4. UDP-2-N-[(3R)-3-hydroxyoctadecanoyl]-3-O-[(3R)-3-hydroxyhexadecanoyl]-alpha-D-glucosamine + H2O = lipid X (H. pylori) + UMP + H+
   enzyme: UDP-2,3-diacylglucosamine diphosphatase (EC 3.6.1.54) [Escherichia coli K-12 lpxH]
   note: natural substrates
   ids: MetaCyc RXN2DNV-1
5. lipid X (H. pylori) + UDP-2-N-[(3R)-3-hydroxyoctadecanoyl]-3-O-[(3R)-3-hydroxyhexadecanoyl]-alpha-D-glucosamine = lipid A disaccharide (H. pylori) + UDP + H+
   enzyme: lipid-A-disaccharide synthase (EC 2.4.1.182) [Escherichia coli K-12 lpxB; Arabidopsis thaliana LPXB]
   note: natural substrates
   ids: MetaCyc RXN2DNV-2
6. lipid A disaccharide (H. pylori) + ATP = lipid IVA (H. pylori) + ADP + H+
   enzyme: tetraacyldisaccharide 4'-kinase (EC 2.7.1.130) [Escherichia coli K-12 lpxK; Arabidopsis thaliana LPXK]
   note: natural substrates
   ids: MetaCyc RXN2DNV-3
Gene names in square brackets are Swiss-Prot proteins with that EC number.